aera regulon
Bacillus subtilis 168, SubtiWiki

Activated targets (1):
- aexA (BSU_05160), amino acid exporter A: transcription activation
